Complex: Exocyst complex
Organism: Saccharomyces cerevisiae S288C
Source: CYC2008 curated catalogue

Subunits:
EXO70
EXO84
SEC10
SEC15
SEC3
SEC5
SEC6
SEC8

Method: Affinity Capture-MS
References: PMID 8978675